Reaction: ATP + L-Threonine <-> ADP + L-Threonine O-3-phosphate (SABIO-RK)

Salmonella enterica: L-threonine kinase (EC 2.7.1.177), pduX (Q9XDM4). Source: The PduX enzyme of Salmonella enterica is an L-threonine kinase used for coenzyme B12 synthesis (PMID 18308727).
  - L-Threonine + ATP => ADP + L-Threonine O-3-phosphate; rate law Michaelis-Menten; recombinant; pH 7.4; Vmax 9.533e-07 ± 9.667e-08 mol s^-1 g^-1, Km(ATP) 6.09e-05 ± 9.7e-06 M, concentration(L-Threonine) 0.0005 M, Km(ATP) 5.47e-05 ± 5.7e-06 M, Vmax 1.023e-06 ± 6e-08 mol s^-1 g^-1, concentration(ATP) 0 to 0.0001 M, concentration(unknown compound) 3e-06 M
  - L-Threonine + ATP => L-Threonine O-3-phosphate + ADP; rate law Michaelis-Menten; recombinant; pH 7.4; concentration(ATP) 0.0002 M, Vmax 1.047e-06 ± 6e-08 mol s^-1 g^-1, Km(L-Threonine) 0.000127 ± 1.13e-05 M, Km(L-Threonine) 0.0001461 ± 8.4e-06 M, concentration(unknown compound) 3e-06 M, concentration(L-Threonine) 0 to 0.0005 M, Vmax 9.767e-07 ± 1.033e-07 mol s^-1 g^-1